Type: protein
Organism: Homo sapiens

Curated causal relations that act on it:
1. Ub:E2 (complex: E2 conjugating enzyme, Ubiquitin) up-regulates the activity of [this protein] by ubiquitination.
  Evidence (PMID 34199813; Homo sapiens): The ubiquitination process is mediated sequentially by three classes of enzymes consisting of a Ub-activating enzyme E1, a Ub-conjugating enzyme E2, and a Ub ligase E3. Ub is first activated by E1 in an adenosine 5′-triphosphate (ATP)-dependent manner t

Regulated entity: TRIM49
Identifier: P0CI25
Protein name: Tripartite motif-containing protein 49